# Hepatitis C
KEGG disease H00413
Also called: Hepatitis C virus (HCV) infection
Category: Viral infectious disease

Hepatitis C is a blood-borne infectious disease caused by Hepatitis C virus (HCV) belonging to the Flaviviridae family of +ssRNA viruses. HCV infection often becomes chronic and can lead to degenerative liver diseases including fibrosis and cirrhosis. Some of these may eventually lead to hepatocellular carcinoma.

[Genes]
- CCR5 (resistance) (C-C motif chemokine receptor 5)
- PTPRC (susceptibility) (protein tyrosine phosphatase receptor type C)

[Pathogens]
- Hepatitis C virus (HCV)

[Networks]
- Hepatitis C virus (HCV) (nt06163)

[Drugs]
- Ribavirin
- Simeprevir sodium
- Sofosbuvir
- Ledipasvir and sofosbuvir
- Dasabuvir, ombitasvir, paritaprevir and ritonavir
- Ombitasvir, paritaprevir and ritonavir
- Elbasvir and grazoprevir
- Sofosbuvir and velpatasvir
- Sofosbuvir, velpatasvir and voxilaprevir
- Glecaprevir and pibrentasvir
- Interferon alfa-2b
- Peginterferon alfa-2b
- Peginterferon alfa-2a

[Disease pathway maps]
- Hepatitis C (hsa05160)

[Parent group]
- Viral hepatitis
- Fulminant hepatic failure

[Classification]
- Human diseases in ICD-11 classification > 01 Certain infectious or parasitic diseases > Viral hepatitis > 1E50  Acute viral hepatitis
- Human diseases in ICD-11 classification > 01 Certain infectious or parasitic diseases > Viral hepatitis > 1E51  Chronic viral hepatitis
- Genome-based classification of infectious diseases > Viral infections > Infections caused by +ssRNA viruses

[Cross-references]
- ICD-11: 1E50.2 1E51.1
- ICD-10: B17.1
- MeSH: D006526
- MedlinePlus: 000284
- OMIM: 609532

[References]
- Lingala S and Ghany MG. Natural History of Hepatitis C. Gastroenterol Clin North Am 44:717-34 (2015) doi:10.1016/j.gtc.2015.07.003
- Lee MH et al. Epidemiology and natural history of hepatitis C virus infection. World J Gastroenterol 20:9270-80 (2014) doi:10.3748/wjg.v20.i28.9270
- Goulding C et al. The CCR5-delta32 mutation: impact on disease outcome in individuals with hepatitis C infection from a single source. Gut 54:1157-61 (2005) PMID:15863470 [CCR5]
- Dawes R et al. Altered CD45 expression in C77G carriers influences immune function and outcome of hepatitis C infection. J Med Genet 43:678-84 (2006) PMID:16505159 [PTPRC]
